MNXR199509: reaction in the MetaNetX namespace

Reaction: proatranorin I + a reduced flavin + O2 = proatranorin IV + an oxidized flavin + H2O
Not balanced or not checked.
Compounds:
- proatranorin I (MNXM1377800; chebi:192548), C19H20O7, charge 0, SMILES COC(=O)C1=C(O)C(C)=C(OC(=O)C2=C(O)C(C)=C(O)C=C2C)C=C1C
- a reduced flavin (MNXM728238; chebi:62787), C12H11N4O2*, charge 0, SMILES [*]N1C2=CC(C)=C(C)C=C2NC2=C1NC(=O)NC2=O
- O2 (MNXM735438; chebi:15379), O2, charge 0, SMILES O=O
- proatranorin IV (MNXM1377806; chebi:192556), C19H20O8, charge 0, SMILES COC(=O)C1=C(O)C(C)=C(OC(=O)C2=C(O)C(CO)=C(O)C=C2C)C=C1C
- an oxidized flavin (MNXM729100; chebi:60531), C12H8N4O2*, charge -1, SMILES [*]N1C2=CC(C)=C(C)C=C2N=C2C(=O)[N-]C(=O)N=C21
- H2O (WATER; mnx:WATER), H2O, charge 0, SMILES [H]O[H]
EC numbers: 1.14.14

The same reaction in each source database:
- MetaCyc RXN-22757: proatranorin I + dioxygen + a reduced [NADPH-hemoprotein reductase] => proatranorin IV + H2O + an oxidized [NADPH-hemoprotein reductase]
